EC 2.3.1.74: naringenin-chalcone synthase (BRENDA) (part 4 of 6)
Reaction: 3 malonyl-CoA + 4-Coumaroyl-CoA = 4 CoA + naringenin chalcone + 3 CO2

Localisation:
- no activity in chloroplasts; Spinacia oleracea [Beerhues 1988]
- subcellular localization study; Vitis vinifera [Tian 2008]
- cell wall; Vitis vinifera [Wang 2016]
- chloroplast (a plastid-distributed isozyme, synthesized throughout developmental stages); Vitis vinifera [Tian 2008]
- cytoplasm; Raphanus sativus, Arabidopsis thaliana, Phyllanthus emblica, Vitis vinifera, Rheum australe [Yang 2008, Watkinson 2018, Aiswarya 2016, Wang 2016, Pandith 2019]
- cytoplasm (of the skin cells); Vitis vinifera [Tian 2008]
- cytosol; Petroselinum crispum [Heller 1980]
- endoplasmic reticulum membrane; Fagopyrum esculentum [Hrazdina 1987]
- nucleus; Arabidopsis thaliana, Vitis vinifera, Rheum australe [Watkinson 2018, Wang 2016, Pandith 2019]
- rough endoplasmic reticulum; Vitis vinifera [Tian 2008]
- vacuole (a vacuole-distributed isozyme synthesized at late developmental stage); Vitis vinifera [Tian 2008]

Source tissue:
- no expression in stem, stamen, pistil, leaf and shuck; Carya illinoinensis [Zhang 2019]
- transcripts of CHS1 are detected in all examined samples at different expression levels; Freesia hybrid cultivar [Sun 2015]
- wild-type and mutant expression anaylsis in plant tissues, overview; Brassica rapa subsp. chinensis [Jiang 2008]
- anther; Tulipa hybrid cultivar, Brassica rapa subsp. chinensis [Sutfeld 1981, Sutfeld 1978, Jiang 2008]
- anther (2% activity in pollen, 98% activity in tapetum); Tulipa hybrid cultivar [Sutfeld 1980]
- anther (devloping, CHSL1 shows a restricted expression pattern and is specific for the anther); Triticum aestivum [Wu 2008]
- anther (expression of CHS is strongly inhibited in the later stages of anther development in sterility cytoplasm); Raphanus sativus [Yang 2008]
- anther (highest expression in tapetal cells of the anther); Gerbera hybrid cultivar [Kontturi 2017]
- bark; Juglans sp. [Claudot 1992]
- carpel; Carya illinoinensis [Zhang 2019]
- cell suspension culture; Glycyrrhiza echinata, Daucus carota, Glycine max, Petroselinum crispum, Phaseolus vulgaris, Xanthisma gracile [Ayabe 1988, Hinderer 1986, Welle 1988, Kreuzaler 1979, Welle 1987, Hinderer 1985, Ozeki 1985, Britsch 1985, Whitehead 1983, Schuz 1983, Saleh 1978]
- embryo (expression patterns is higher at 70 d after pollination in both the cultivars. Expression of the gene coincides with the onset of accumulation of isoflavonoids in the embryos. CHS7 is expressed at significantly greater level in RCAT Angora than in Harovinton); Glycine max [Dhaubhadel 2007]
- embryo (expression patterns is higher at 70 d after pollination in both the cultivars. Expression of the gene coincides with the onset of accumulation of isoflavonoids in the embryos. CHS8 is expressed at significantly greater level in RCAT Angora than in Harovinton); Glycine max [Dhaubhadel 2007]
- exocarp; Vitis vinifera [Wang 2016]
- filament; Brassica rapa subsp. chinensis [Jiang 2008]
- flower; Petunia x hybrida, Brassica rapa subsp. chinensis, Viola x wittrockiana, Syringa oblata, Phyllanthus emblica, Carthamus tinctorius, Grewia asiatica, Punica granatum [Chen 2004, Jiang 2008, Li 2014, Wang 2017, Singh 2019, Shinozaki 2016, Wani 2017, Kaur 2020]
- flower (expression shows significant correlation to the accumulation patterns of anthocyanin during flower development); Freesia hybrid cultivar [Sun 2015]
- flower bud; Brassica rapa subsp. chinensis [Jiang 2008]
- fruit; Punica granatum [Kaur 2020]
- fruit (CHS content decreases dramatically during the 1-week ripening period); Pyrus communis [MacLean 2007]
- fruit (grape berry); Vitis vinifera [Tian 2008]
- fruit (maximum expression in mature fruit); Phyllanthus emblica [Singh 2019]
- fruit (the enzyme is primarily localized in exocarp and vascular bundles of the fruit during berry development); Vitis vinifera [Wang 2016]
- fruit (the transcripts of RiPKS4 and RiPKS5 accumulate at a lower level during fruit development in comparison to RiPKS1); Rubus idaeus [Zheng 2008]
- gametophore; Physcomitrium patens [Jiang 2006]
- hypocotyl; Fagopyrum esculentum [Hrazdina 1987, Hrazdina 1986]
- kernel (low expression); Carya illinoinensis [Zhang 2019]
- kernel (very low expression); Carya illinoinensis [Zhang 2019]
- leaf; Spinacia oleracea, Avena sativa, Scutellaria baicalensis, Senna alata, Phaseolus vulgaris, Rubus idaeus, Camellia sinensis, Vaccinium myrtillus, Brassica rapa subsp. chinensis, Hypericum perforatum, Zea mays, Grewia asiatica, Punica granatum [Beerhues 1988, Knogge 1986, Morita 2000, Samappito 2002, Campos 2003, Zheng 2008, Wang 2009, Jaakola 2008, Jiang 2008, Belkheir 2016, Han 2016, Guo 2017, Wani 2017, Kaur 2020]
- leaf (low amount); Rhododendron x pulchrum [Nakatsuka 2008]
- leaf (low expression); Carya illinoinensis [Zhang 2019]
- leaf (preferentially expressed most in mature leaves); Phyllanthus emblica [Singh 2019]
- leaf (seedling); Secale cereale [Peters 1988]
- leaf (the enzyme is primarily localized in palisade, spongy tissues and vascular bundles of the leaves); Vitis vinifera [Wang 2016]
- leaf (young); Rubus idaeus [Guo 2017]
- leaf bud (highest expression. The enzyme is primarily localized in the growth point, leaf primordium, and young leaves of leaf buds); Vitis vinifera [Wang 2016]
- leaf sheath (highest expression of isoform CHS24); Oryza sativa Japonica Group [Park 2020]
- lip (Cchs3 is expressed at much lower levels than phchs5. Phchs3 is expressed in pigmented tissue (including lip, petal and sepal) at middle stages (stages 24) and in colorless reproductive tissue at late stage); Phalaenopsis hybrid cultivar [Han 2006]
- lip (Phchs5 is the most abundantly expressed chs gene in floral organs and it is specifically transcribed in petal and lip at the stages when anthocyanin accumulates); Phalaenopsis hybrid cultivar [Han 2006]
- lip (specially expressed in floral organs. Pchs isexpressed both in pigmented flower tissues, including petal, lip, and sepal, at early developmental stages and in colorless reproductive tissue at a late stage); Phalaenopsis hybrid cultivar [Han 2005]
- mesophyll; Hypericum perforatum [Belkheir 2016]
- mesophyll cell; Arabidopsis thaliana [Watkinson 2018]
- panicle; Oryza sativa Japonica Group [Park 2020]
- petal; Cosmos sulphureus, Matthiola incana, Rhododendron x pulchrum, Brassica rapa subsp. chinensis, Grewia asiatica [Sutfeld 1981, Hemleben 2004, Nakatsuka 2008, Jiang 2008, Wani 2017]
- petal (Cchs3 is expressed at much lower levels than phchs5. Phchs3 is expressed in pigmented tissue (including lip, petal and sepal) at middle stages (stages 24) and in colorless reproductive tissue at late stage); Phalaenopsis hybrid cultivar [Han 2006]
- petal (Phchs5 is the most abundantly expressed chs gene in floral organs and it is specifically transcribed in petal and lip at the stages when anthocyanin accumulates); Phalaenopsis hybrid cultivar [Han 2006]
- petal (phchs4 is expressed at much lower levels than phchs5. Phchs4 is only expressed in petal at earlier stages (stage 1-3) and in lip at middle stage (stage 4)); Phalaenopsis hybrid cultivar [Han 2006]
- petal (roughly equivalently expressed in cyanic and acyanic areas except for at stage II and V of flower development); Viola x wittrockiana [Li 2014]
- petal (specially expressed in floral organs. Pchs isexpressed both in pigmented flower tissues, including petal, lip, and sepal, at early developmental stages and in colorless reproductive tissue at a late stage); Phalaenopsis hybrid cultivar [Han 2005]
- petiole; Vitis vinifera [Wang 2016]
- pistil; Brassica rapa subsp. chinensis [Jiang 2008]
- root; Senna alata, Arabidopsis thaliana [Samappito 2002, Watkinson 2018]
- root (hairy roots, transformed with the soybean chalcone synthase (CHS6) or isoflavone synthase (IFS2) genes, with dramatically decreased capacity to synthesize isoflavones are produced to determine what effects these changes would have on susceptibility to a fungal pathogen. Blockage of isoflavone synthesis by constitutive expression of two key genes in the isoflavonoid pathway, chalcone synthase and isoflavone synthase leads to the inability to synthesize glyceollin in soybean hairy roots on root resistance to Fusarium solani f. sp. glycines); Glycine max [Lozovaya 2007]
- root (highest expression of isoform CHS1); Grewia asiatica [Wani 2017]
- root (the enzyme is primarily localized in the endoderm and primary phloem of roots); Vitis vinifera [Wang 2016]
- root nodule; Lupinus luteus [Narozna 2004]
- seedling; Arabidopsis thaliana, Gossypium hirsutum [Cain 1997, Lei 2018]
- sepal; Rhododendron x pulchrum, Brassica rapa subsp. chinensis [Nakatsuka 2008, Jiang 2008]
- sepal (Cchs3 is expressed at much lower levels than phchs5. Phchs3 is expressed in pigmented tissue (including lip, petal and sepal) at middle stages (stages 24) and in colorless reproductive tissue at late stage); Phalaenopsis hybrid cultivar [Han 2006]
- sepal (specially expressed in floral organs. Pchs isexpressed both in pigmented flower tissues, including petal, lip, and sepal, at early developmental stages and in colorless reproductive tissue at a late stage); Phalaenopsis hybrid cultivar [Han 2005]
- shoot; Oryza sativa Japonica Group [Park 2020]
- shoot (patterns of enzyme gene expression in different genotypes of shoots undergoing rhizogenesis are associated with observed flavonoids content, and a high frequency of rhizogenesis is accompanied with low flavonoid content in shoots); Juglans regia [Cheniany 2012]
- shuck (low expression); Carya illinoinensis [Zhang 2019]
- shuck (very low expression); Carya illinoinensis [Zhang 2019]
- stamen; Rhododendron x pulchrum, Grewia asiatica [Nakatsuka 2008, Wani 2017]
- stamen (low expression); Carya illinoinensis [Zhang 2019]
- stamen (very low expression); Carya illinoinensis [Zhang 2019]
- stem; Senna alata, Brassica rapa subsp. chinensis, Oryza sativa Japonica Group [Samappito 2002, Jiang 2008, Park 2020]
- stem (highest expression); Carya illinoinensis [Zhang 2019]
- stem (highest expression of isoform CHS2); Grewia asiatica [Wani 2017]
- stem (the enzyme is primarily localized in primary phloem and pith ray in the stems); Vitis vinifera [Wang 2016]
- tapetum (expression of CHSL1 only within the tapetum during the free and early vacuolated microspore stages in both wheat and triticale); Triticum aestivum [Wu 2008]

Post-translational modification:
- ubiquitination (Kelch domain-containing F-box protein physically interacts with the enzyme and specifically mediates its ubiquitination and degradation); Arabidopsis thaliana [Zhang 2017]

Variants:
- construction of transgenic Arabidosis thaliana plants expressing four different viral suppressor proteins, i.e. the p38 protein of Turnip Crinkle Virus, the p25 protein of Potato Virus X, the 2b proteins of Cucumber Mosaic Virus and Tomato Aspermy Virus, using transfection with Agrobacterium tumefaciens, in the plants purple anthocyanins pigments accumulate to very high levels in the rosette leaves and stem during plant development, phenotypes, overview; Arabidopsis thaliana [Johansen 2008]
- isolation of a naturally occuring mutant gene CHS-wf with two mutations in BcCHS-wf, both with A to G transitions, one at position +37 bp and the other at +970 bp. Both nucleotide substitutions occur in AGA codes for arginine into GGA for glycin at residue +13 and into AGC coding for serine at residue +229, respectively, resulting in a white-flower phenotype; Brassica rapa subsp. chinensis [Jiang 2008]
- A133S (fully functional enzyme); Ruta graveolens [Lukacin 2001]
- C135A (77% enzyme activity); Sinapis alba [Lanz 1991]
- C164A (reduced activity); Medicago sativa [Jez 2000]
- C164S (inhibition by diethyl diphosphate is pH dependent); Pueraria montana var. lobata [Suh 2000]
- C169A (no enzyme activity); Sinapis alba [Lanz 1991]
- C169S (no enzyme activity); Sinapis alba [Tropf 1995]
- C169S/Q100E (28% of wild-type activity); Sinapis alba [Tropf 1995]
- C169S/Q100E/K180Q (15% of wild-type activity); Sinapis alba [Tropf 1995]
- C170R (more than 50% decrease in activity with hexanoyl-CoA, increase in thermal stability); Physcomitrium patens [Rahman 2012]
- C170S (more than 80% decrease in activity with hexanoyl-CoA, increase in thermal stability); Physcomitrium patens [Rahman 2012]
- C195A (increased enzyme activity); Sinapis alba [Lanz 1991]
- C198F (the mutant almost completely loses the enzyme activity); Polygonum cuspidatum [Shen 2016]
- C347A (44% enzyme activity); Sinapis alba [Lanz 1991]
- C65A (15% enzyme activity); Sinapis alba [Lanz 1991]
- C89A (71% enzyme activity); Sinapis alba [Lanz 1991]
- F215S (functionally active mutant that prefers N-methylanthraniloyl-CoA over p-coumaroyl-CoA. Analyses of tobacco leaves transiently expressing mutant genes show high levels of naringenin, acridones and quinolone derivatives compared to wild-type enzyme); Phyllanthus emblica [Aiswarya 2016]
- F215S (the mutation does not significantly alter the Kd for CoA or acetyl-CoA binding, but dramatically alters the turnover rates for malonyl-CoA decarboxylation compared to the wild-type enzyme); Medicago sativa [Li 2009]
- F215Y (the mutation does not significantly alter the Kd for CoA or acetyl-CoA binding, but dramatically alters the turnover rates for malonyl-CoA decarboxylation compared to the wild-type enzyme); Medicago sativa [Li 2009]
- F265V (functionally active mutant that prefers N-methylanthraniloyl-CoA over p-coumaroyl-CoA. Analyses of tobacco leaves transiently expressing mutant genes show high levels of naringenin, acridones and quinolone derivatives compared to wild-type enzyme); Phyllanthus emblica [Aiswarya 2016]
- F265Y (relative activity with 4-coumaroyl-CoA and benzoyl-CoA as starter substrate is 4.5:1 for wild-type enzyme and 7.2:1 for the mutant enzyme); Hypericum androsaemum [Liu 2003]
- F265Y/S338G (relative activity with 4-coumaroyl-CoA and benzoyl-CoA as starter substrate is 4.5:1 for wild-type enzyme and 2.2:1 for the mutant enzyme); Hypericum androsaemum [Liu 2003]
- G256A (relative activity with 4-coumaroyl-CoA and benzoyl-CoA as starter substrate is 4.5:1 for wild-type enzyme and 4.0:1 for the mutant enzyme); Hypericum androsaemum [Liu 2003]
- G256A/L263M/F265Y (relative activity with 4-coumaroyl-CoA and benzoyl-CoA as starter substrate is 4.5:1 for wild-type enzyme and 12.5:1 for the mutant enzyme); Hypericum androsaemum [Liu 2003]
- G256A/L263M/F265Y/S338G (relative activity with 4-coumaroyl-CoA and benzoyl-CoA as starter substrate is 4.5:1 for wild-type enzyme and 1.1:1 for the mutant enzyme); Hypericum androsaemum [Liu 2003]
- G256A/S338G (relative activity with 4-coumaroyl-CoA and benzoyl-CoA as starter substrate is 4.5:1 for wild-type enzyme and 3.0:1 for the mutant enzyme); Hypericum androsaemum [Liu 2003]
- H303Q (reduced activity); Medicago sativa [Jez 2000]
- K180Q (no enzyme activity); Sinapis alba [Tropf 1995]
- K268A (the mutation results in an enhanced naringenin chalcone/4-coumaroyltriacetic acid lactone production ratio. The catalytic efficiency of the mutant is 54% of that observed in the wild type enzyme); Glycine max [Waki 2024]
- K55A (the mutant exhibits greater catalytic efficiency for total tetraketide production compared to the wild type, with increase of 4.1fold); Glycine max [Waki 2024]
- L263M (relative activity with 4-coumaroyl-CoA and benzoyl-CoA as starter substrate is 4.5:1 for wild-type enzyme and 4.0:1 for the mutant enzyme); Hypericum androsaemum [Liu 2003]
- L263M/F265Y (relative activity with 4-coumaroyl-CoA and benzoyl-CoA as starter substrate is 4.5:1 for wild-type enzyme and 3.7:1 for the mutant enzyme); Hypericum androsaemum [Liu 2003]
- L263M/F265Y/S338G (mutant enzyme preferres benzoyl-CoA over 4-coumaroyl-CoA,relative activity with 4-coumaroyl-CoA and benzoyl-CoA as starter substrate is 4.5:1 for wild-type enzyme and 1.0:1.9 for the mutant enzyme); Hypericum androsaemum [Liu 2003]
- L263M/S338G (relative activity with 4-coumaroyl-CoA and benzoyl-CoA as starter substrate is 4.5:1 for wild-type enzyme and 3.9:1 for the mutant enzyme); Hypericum androsaemum [Liu 2003]
- Q100E (14% of wild-type activity); Sinapis alba [Tropf 1995]
- Q82P (the mutant exhibits reduced chalcone-forming activity because its Km value with 4-coumaroyl-CoA as the starter substrate is about 2times higher than that of the wild type enzyme. Additionally, the mutant loses 4-hydroxybenzalacetone-forming activity at pH 7.0-9.0); Polygonum cuspidatum [Shen 2016]
- Q82P/C198F (the mutant exhibits benzalacetone synthase activity. The catalytic efficiencies of the mutant for 4-coumaroyl-CoA and malonyl-CoA are lower than that of wild type enzyme); Polygonum cuspidatum [Shen 2016]
- R105Q (the mutant exhibits benzalacetone synthase activity. The catalytic efficiency of the mutant for 4-coumaroyl-CoA is higher than that of wild type enzyme); Polygonum cuspidatum [Shen 2016]
- R68A (the mutant exhibits greater catalytic efficiency for total tetraketide production compared to the wild type, with increase of 2.5fold); Glycine max [Waki 2024]
- R72S (mutant chalcone synthase in white-flowering line 18, mutant enzyme has no detectable activity); Matthiola incana [Hemleben 2004]
- S132T (fully functional enzyme); Ruta graveolens [Lukacin 2001]
- S158C (90% of wild-type activity); Sinapis alba [Tropf 1995]
- S338G (relative activity with 4-coumaroyl-CoA and benzoyl-CoA as starter substrate is 4.5:1 for wild-type enzyme and 4.4:1 for the mutant enzyme); Hypericum androsaemum [Liu 2003]
- S338V (mutant CHS produces octaketides from eight molecules of malonyl-CoA); Scutellaria baicalensis [Abe 2006]
- T197A (mutation caused no substantial enhancement of the p-coumaroyltriacetic acid lactone-producing activity); Antirrhinum majus [Hatayama 2010]
- T197G/G256L/S338T (high octaketide producing activity); Scutellaria baicalensis [Abe 2006]
- V196M (mutant produces non-chalcone product p-coumaroyltriacetic acid lactone from p-coumaroyl-CoA and malonyl-CoA. Mutation results in a loss of tetrahydroxychalcone-producing activity, as well as a 12.6fold enhancement of p-coumaroyltriacetic acid lactone-producing activity at pH 7.5. Wild-type enzyme shows low p-coumaroyltriacetic acid lactone-producing activity at pH 7.5, but an appreciable level at pH 10. Substitution V196M causes a shift toward neutrality of the optimum pH for p-coumaroyltriacetic acid lactone-producing activity); Antirrhinum majus [Hatayama 2010]
- V196M/T197A (mutant produces significant amounts of non-chalcone product p-coumaroyltriacetic acid lactone from p-coumaroyl-CoA and malonyl-CoA, along with a small amount of 2',4,4',6'-tetrahydroxychalcone. Wild-type enzyme shows low p-coumaroyltriacetic acid lactone-producing activity at pH 7.5, but an appreciable level at pH 10. Substitution V196M/T197A causes a shift toward neutrality of the optimum pH for p-coumaroyltriacetic acid lactone-producing activity); Antirrhinum majus [Hatayama 2010]
- V265F (reduced activity); Ruta graveolens [Lukacin 2001]
- V265F/S132T/A133S (triple mutant, reduced specific activity); Ruta graveolens [Lukacin 2001]

References:
[Ayabe 1988] Ayabe, S.; Udagawa, A.; Furuya, T. NAD(P)H-dependent 6-deoxychalcone synthase activity in Glycyrrhiza echinata cells induced by yeast extract (1988), Arch. Biochem. Biophys., 261, 458-462.
[Cain 1997] Cain, C.C.; Saslowsky, D.E.; Walker, R.A.; Shirley, B.W. Expression of chalcone synthase and chalcone isomerase proteins in Arabidopsis seedlings (1997), Plant Mol. Biol., 35, 377-381.
[Hinderer 1986] Hinderer, W.; Seitz, H.U. In vitro inhibition of carrot chalcone synthase by 3'-nucleotidase: the role of the 3-phosphate group of malonyl-coenzyme A in flavonoid biosynthesis (1986), Arch. Biochem. Biophys., 246, 217-224.
[Lukacin 2001] Lukacin, R.; Schreiner, S.; Matern, U. Transformation of acridone synthase to chalcone synthase (2001), FEBS Lett., 508, 413-417.
[Heller 1980] Heller, W.; Hahlbrock, K. Highly purified flavanone synthase from parsley catalyzes the formation of naringenin chalcone (1980), Arch. Biochem. Biophys., 200, 617-619.
[Welle 1988] Welle, R.; Grisebach, H. Isolation of a novel NADPH-dependent reductase which coacts with chalcone synthase in the biosynthesis of 6'-deoxychalcone (1988), FEBS Lett., 236, 221-225.
[Kreuzaler 1979] Kreuzaler, F.; Ragg, H.; Heller, W.; Tesch, R.; Witt, I.; Hammer, D.; Hahlbrock, K. Flavanone synthase from Petroselinum hortense. Molecular weight, subunit composition, size of messenger RNA, and absence of pantetheinyl residue (1979), Eur. J. Biochem., 99, 89-96.
[Claudot 1992] Claudot, A.C.; Drouet, A. Preparation and assay of chalcone synthase from walnut tree tissue (1992), Phytochemistry, 31, 3377-3380.
[Lanz 1991] Lanz, T.; Tropf, S.; Marner, F.J.; Schröder, J.; Schröder, G. The role of cysteines in polyketide synthases. Site-directed mutagenesis of resveratrol and chalcone synthases, two key enzymes in different plant-specific pathways (1991), J. Biol. Chem., 266, 9971-9976.
[Peters 1988] Peters, A.; Schneider-Poetsch, H.A.W.; Schwarz, H.; Weissenböck, G. Biochemical and immunological characterization of chalcone synthase from rye leaves (1988), J. Plant Physiol., 133, 178-182.
[Beerhues 1988] Beerhues, L.; Wiermann, R. Chalcone synthases from spinach (Spinacia oleracea L.). I. Purification, peptide patterns, and immunological properties of different forms (1988), Planta, 173, 532-543.
[Hrazdina 1987] Hrazdina, G.; Zobel, A.M.; Hoch, H.C. Biochemical, immunological, and immunocytochemical evidence for the association of chalcone synthase with endoplasmic reticulum membranes (1987), Proc. Natl. Acad. Sci. USA, 84, 8966-8970.
[Welle 1987] Welle, R.; Grisebach, H. Purification and properties of chalcone synthase from cell suspension cultures of soybean (1987), Z. Naturforsch. C, 42c, 1200-1206.
[Hrazdina 1986] Hrazdina, G.; Lifson, E.; Weeden, N.F. Isolation and characterization of buckwheat (Fagopyrum esculentum M.) chalcone synthase and its polyclonal antibodies (1986), Arch. Biochem. Biophys., 247, 414-419.
[Knogge 1986] Knogge, W.; Schmelzer, E.; Weissenböck, G. The role of chalcone synthase in the regulation of flavonoid biosynthesis in developing oat primary leaves (1986), Arch. Biochem. Biophys., 250, 364-372.
[Hinderer 1985] Hinderer, W.; Seitz, H.U. Chalcone synthase from cell suspension cultures of Daucus carota L (1985), Arch. Biochem. Biophys., 240, 265-272.
[Ozeki 1985] Ozeki, Y.; Sakano, K.; Komamine, A.; Tanaka, Y.; Noguchi, H.; Sankawa, U.; Suzuki, T. Purification and some properties of chalcone synthase from a carrot suspension culture induced for anthocyanin synthesis and preparation of its specific antiserum (1985), J. Biochem., 98, 9-17.
[Britsch 1985] Britsch, L.; Grisebach, H. Improved preparation and assay of chalcone synthase (1985), Phytochemistry, 24, 1975-1976.
[Whitehead 1983] Whitehead, I.M.; Dixon, R.A. Chalcone synthase from cell suspension cultures of phaseolus vulgaris L. (1983), Biochim. Biophys. Acta, 747, 298-303.
[Schuz 1983] Schuz, R.; Heller, W.; Hahlbrock, K. Substrate specificity of chalcone synthase from Petroselinum hortense. Formation of phloroglucinol derivatives from aliphatic substrates (1983), J. Biol. Chem., 258, 6730-6734.
[Sutfeld 1980] Sutfeld, R.; Wiermann, R. Chalcone synthesis with enzyme extracts from tulip anther tapetum using a biphasic enzyme assay (1980), Arch. Biochem. Biophys., 201, 64-72.
[Sutfeld 1981] Sutfeld, R.; Wiermann, R. Purification of chalcone synthase from tulip anthers and comparison with the synthase from cosmos petals (1981), Z. Naturforsch. C, 36c, 30-34.
[Saleh 1978] Saleh, N.A.M.; Fritsch, H.; Kreuzaler, F.; Grisebach, H. Flavanone synthase from cell suspension cultures of Haplopappus gracilis and comparison with the synthase from parsely (1978), Phytochemistry, 17, 183-186.
[Sutfeld 1978] Sutfeld, R.; Kehrel, B.; Wiermann, R. Characterization and development and localization of Flavanone synthase in tulip anthers (1978), Z. Naturforsch. C, 33c, 841-846.
[Jez 2000] Jez, J.M.; Noel, J.P. Mechanism of chalcone synthase: pKa of the catalytic cysteine and the role of the conserved histidine in a plant polyketide synthase (2000), J. Biol. Chem., 275, 39640-39646.
[Morita 2000] Morita, H.; Takahashi, Y.; Noguchi, H.; Abe, I. Enzymatic Formation of Unnatural Aromatic Polyketides by Chalcone Synthase (2000), Biochem. Biophys. Res. Commun., 279, 190-195.
[Samappito 2002] Samappito, S.; Page, J.; Schmidt, J.; De-Eknamkul, W.; Kutchan, T.M. Molecular characterization of root-specific chalcone synthases from Cassia alata (2002), Planta, 216, 64-71.
[Suh 2000] Suh, D.Y.; Kagami, J.; Fukuma, K.; Sankawa, U. Evidence for catalytic cysteine-histidine dyad in chalcone synthase (2000), Biochem. Biophys. Res. Commun., 275, 725-730.
[Tropf 1995] Tropf, S.; Kaercher, B.; Schroeder, G.; Schroeder, J. Reaction mechanisms of homodimeric plant polyketide synthases (stilbene and chalcone synthase). A single active site for the condensing reaction is sufficient for synthesis of stilbenes, chalcones, and 6'-deoxychalcones (1995), J. Biol. Chem., 270, 7922-7928.
[Liu 2003] Liu, B.; Falkenstein-Paul, H.; Schmidt, W.; Beerhues, L. Benzophenone synthase and chalcone synthase from Hypericum androsaemum cell cultures: cDNA cloning, functional expression, and site-directed mutagenesis of two polyketide synthases (2003), Plant J., 34, 847-855.
[Campos 2003] Campos, A.D.; Ferreira, A.G.; Hampe, M.M.V.; Antunes, I.F.; Brancao, N.; Silveira, E.P.; Da Silva, J.B.; Osorio, V.A. Induction of chalcone synthase and phenylalanine ammonia-lyase by salicylic acid and Colletotrichum lindemuthianum in common bean (2003), Braz. J. Plant Physiol., 15, 129-134.
[Hemleben 2004] Hemleben, V.; Dressel, A.; Epping, B.; Lukacin, R.; Martens, S.; Austin, M. Characterization and structural features of a chalcone synthase mutation in a white-flowering line of Matthiola incana R. Br. (Brassicaceae) (2004), Plant Mol. Biol., 55, 455-465.
[Chen 2004] Chen, J.C.; Jiang, C.Z.; Gookin, T.E.; Hunter, D.A.; Clark, D.G.; Reid, M.S. Chalcone synthase as a reporter in virus-induced gene silencing studies of flower senescence (2004), Plant Mol. Biol., 55, 521-530.
[Han 2006] Han, Y.Y.; Ming, F.; Wang, W.; Wang, J.W.; Ye, M.M.; Shen, D.L. Molecular evolution and functional specialization of chalcone synthase superfamily from Phalaenopsis orchid (2006), Genetica, 128, 429-438.
[Abe 2006] Abe, I.; Watanabe, T.; Morita, H.; Kohno, T.; Noguchi, H. Engineered biosynthesis of plant polyketides: manipulation of chalcone synthase (2006), Org. Lett., 8, 499-502.
[Jiang 2006] Jiang, C.; Schommer, C.K.; Kim, S.Y.; Suh, D.Y. Cloning and characterization of chalcone synthase from the moss, Physcomitrella patens (2006), Phytochemistry, 67, 2531-2540.
[Han 2005] Han, Y.; Feng, M.; Wang, J.; Ye, M.; Shen, D. A novel chalcone synthase gene from Phalaenopsis orchid that alters floral morphology in transgenic tobacco plants (2005), Plant Mol. Biol. Rep., 23, 193a-193m.
[Dhaubhadel 2007] Dhaubhadel, S.; Gijzen, M.; Moy, P.; Farhangkhoee, M. Transcriptome analysis reveals a critical role of CHS7 and CHS8 genes for isoflavonoid synthesis in soybean seeds (2007), Plant Physiol., 143, 326-338.
[Lozovaya 2007] Lozovaya, V.V.; Lygin, A.V.; Zernova, O.V.; Ulanov, A.V.; Li, S.; Hartman, G.L.; Widholm, J.M. Modification of phenolic metabolism in soybean hairy roots through down regulation of chalcone synthase or isoflavone synthase (2007), Planta, 225, 665-679.
[Yang 2008] Yang, S.; Terachi, T.; Yamagishi, H. Inhibition of chalcone synthase expression in anthers of Raphanus sativus with Ogura male sterile cytoplasm (2008), Ann. Bot., 102, 483-489.
[Zheng 2008] Zheng, D.; Hrazdina, G. Molecular and biochemical characterization of benzalacetone synthase and chalcone synthase genes and their proteins from raspberry (Rubus idaeus L.) (2008), Arch. Biochem. Biophys., 470, 139-145.
[MacLean 2007] MacLean, D.D.; Murr, D.P.; DeEll, J.R.; Mackay, A.B.; Kupferman, E.M. Inhibition of PAL, CHS, and ERS1 in red dAnjou pear (Pyrus communis L.) by 1-MCP (2007), Postharvest Biol. Technol., 45, 46-55.
[Wang 2009] Wang, L.; Li, X.; Zhao, Q.; Jing, S.; Chen, S.; Yuan, H. Identification of genes induced in response to low-temperature treatment in tea leaves (2009), Plant Mol. Biol. Rep., 27, 257-265.
[Nakatsuka 2008] Nakatsuka, A.; Mizuta, D.; Kii, Y.; Miyajima, I.; Kobayashi, N. Isolation and expression analysis of flavonoid biosynthesis genes in evergreen azalea (2008), Sci. Hortic., 118, 314-320.
[Jaakola 2008] Jaakola, L.; Koskimäki, J.; Riihinen, K.; Tolvanen, A.; Hohtola, A. Effect of wounding on chalcone synthase and pathogenesis related PR-10 gene expression and content of phenolic compounds in bilberry leaves (2008), Biol. Plant., 52, 391-395.
[Jiang 2008] Jiang, M.; Cao, J. Sequence variation of chalcone synthase gene in a spontaneous white-flower mutant of Chinese cabbage-pak-choi (2008), Mol. Biol. Rep., 35, 507-512.
[Wu 2008] Wu, S.; OLeary, S.J.; Gleddie, S.; Eudes, F.; Laroche, A.; Robert, L.S. A chalcone synthase-like gene is highly expressed in the tapetum of both wheat (Triticum aestivum L.) and triticale (x Triticosecale Wittmack) (2008), Plant Cell Rep., 27, 1441-1449.
[Johansen 2008] Johansen, W.; Wilson, R.C. Viral suppressor proteins show varying abilities and effectiveness to suppress transgene-induced post-transcriptional gene silencing of endogenous chalcone synthase in transgenic Arabidopsis (2008), Plant Cell Rep., 27, 911-921.
[Tian 2008] Tian, L.; Wan, S.; Pan, Q.; Zheng, Y.; Huang, W. A novel plastid localization of chalcone synthase in developing grape berry (2008), Plant Sci., 175, 431-436.
[Li 2009] Li, D.; Zheng, Q.; Zhang, H. A quantum mechanics study on the reaction mechanism of chalcone formation from p-coumaroyl-CoA and malonyl-CoA catalyzed by chalcone synthase (2009), Theoret. Chem. Accounts, 122, 157-166.
[Rahman 2012] Rahman, R.N.; Zakaria, I.I.; Salleh, A.B.; Basri, M. Enzymatic properties and mutational studies of chalcone synthase from Physcomitrella patens (2012), Int. J. Mol. Sci., 13, 9673-9691.
[Hatayama 2010] Hatayama, M.; Unno, H.; Kusunoki, M.; Takahashi, S.; Nishino, T.; Nakayama, T. Production of tetraketide lactones by mutated Antirrhinum majus chalcone synthases (AmCHS1) (2010), J. Biosci. Bioeng., 110, 158-164.
[Cheniany 2012] Cheniany, M.; Ebrahimzadeh, H.; Masoudi-nejad, A. Expression of chalcone synthase influences flavonoid content and frequency of rhizogenesis in microshoots of Juglans regia L (2012), Plant Cell, 109, 51-59.
[Sun 2015] Sun, W.; Meng, X.; Liang, L.; Jiang, W.; Huang, Y.; He, J.; Hu, H.; Almqvist, J.; Gao, X.; Wang, L. Molecular and biochemical analysis of chalcone synthase from Freesia hybrid in flavonoid biosynthetic pathway (2015), PLoS ONE, 10, e0119054.
[Li 2014] Li, Q.; Wang, J.; Sun, H.Y.; Shang, X. Flower color patterning in pansy (Viola x wittrockiana Gams.) is caused by the differential expression of three genes from the anthocyanin pathway in acyanic and cyanic flower areas (2014), Plant Physiol. Biochem., 84, 134-141 .
[Narozna 2004] Narozna, D.; Pas, J.; Schneider, J.; Madrzak, C.J. Two sequences encoding chalcone synthase in yellow lupin (Lupinus luteus l.) may have evolved by gene duplication (2004), Cell. Mol. Biol. Lett., 9, 95-105 .
[Zhang 2019] Zhang, C.; Yao, X.; Ren, H.; Wang, K.; Chang, J. Isolation and Characterization of three chalcone synthase genes in pecan (Carya illinoinensis) (2019), Biomolecules, 9, 236 .
[Lei 2018] Lei, K.; Zhang, L.; Du, X.; An, Y.; Chang, G.; An, G. A chalcone synthase controls the verticillium disease resistance response in both Arabidopsis thaliana and cotton (2018), Eur. J. Plant Pathol., 152, 769-781 .
[Shen 2016] Shen, Y.; Li, X.; Chai, T.; Wang, H. Outer-sphere residues influence the catalytic activity of a chalcone synthase from Polygonum cuspidatum (2016), FEBS Open Bio, 6, 610-618 .
[Belkheir 2016] Belkheir, A.K.; Gaid, M.; Liu, B.; Haensch, R.; Beerhues, L. Benzophenone synthase and chalcone synthase accumulate in the mesophyll of Hypericum perforatum leaves at different developmental stages (2016), Front. Plant Sci., 7, 921 .
[Wang 2017] Wang, Y.; Dou, Y.; Wang, R.; Guan, X.; Hu, Z.; Zheng, J. Molecular characterization and functional analysis of chalcone synthase from Syringa oblata Lindl. in the flavonoid biosynthetic pathway (2017), Gene, 635, 16-23 .
[Han 2016] Han, Y.; Ding, T.; Su, B.; Jiang, H. Genome-wide identification, characterization and expression analysis of the chalcone synthase family in maize (2016), Int. J. Mol. Sci., 17, 161 .
[Guo 2017] Guo, H.; Yang, Y.; Ma, Y.; Liu, W.; Feng, J.; Luo, Z.; Lu, H.; Liu, C.; Yang, M.; Wang, Y.; Ma, L. A bifunctional type III polyketide synthase from raspberry (Rubus idaeus L.) with both chalcone synthase and benzalacetone synthase activity (2017), J. Plant Biochem. Biotechnol., 26, 80-90 .
[Singh 2019] Singh, K.; Kumar, A.; Kajal, M.; Singh, B. Characterization and expression analysis of chalcone synthase and chalcone isomerase genes in Phyllanthus emblica (L.) (2019), J. Plant Biochem. Biotechnol., 28, 105-113 .
[Shinozaki 2016] Shinozaki, J.; Kenmoku, H.; Nihei, K.; Masuda, K.; Noji, M.; Konno, K.; Asakawa, Y.; Kazuma, K. Cloning and functional analysis of three chalcone synthases from the flowers of safflowers Carthamus tinctorius (2016), Nat. Prod. Commun., 11, 787-790 .
[Watkinson 2018] Watkinson, J.I.; Bowerman, P.A.; Crosby, K.C.; Hildreth, S.B.; Helm, R.F.; Winkel, B.S.J. Identification of MOS9 as an interaction partner for chalcone synthase in the nucleus (2018), PeerJ, 6, e5598 .
[Kontturi 2017] Kontturi, J.; Osama, R.; Deng, X.; Bashandy, H.; Albert, V.A.; Teeri, T.H. Functional characterization and expression of GASCL1 and GASCL2, two anther-specific chalcone synthase like enzymes from Gerbera hybrida (2017), Phytochemistry, 134, 38-45 .
[Zhang 2017] Zhang, X.; Abrahan, C.; Colquhoun, T.A.; Liu, C.J. A proteolytic regulator controlling chalcone synthase stability and flavonoid biosynthesis in Arabidopsis (2017), Plant Cell, 29, 1157-1174 .
[Aiswarya 2016] Aiswarya, G.; Mallika, V.; Mur, L.A.; Soniya, E.V. Ectopic expression and functional characterization of type III polyketide synthase mutants from Emblica officinalis Gaertn (2016), Plant Cell Rep., 35, 2077-2090 .
[Wang 2016] Wang, H.; Wang, W.; Zhan, J.; Yan, A.; Sun, L.; Zhang, G.; Wang, X.; Ren, J.; Huang, W.; Xu, H. The accumulation and localization of chalcone synthase in grapevine (Vitis vinifera L.) (2016), Plant Physiol. Biochem., 106, 165-176 .
[Pandith 2019] Pandith, S.A.; Ramazan, S.; Khan, M.I.; Reshi, Z.A.; Shah, M.A. Chalcone synthases (CHSs) the symbolic type III polyketide synthases (2019), Planta, 251, 15 .
[Wani 2017] Wani, T.A.; Pandith, S.A.; Gupta, A.P.; Chandra, S.; Sharma, N.; Lattoo, S.K. Molecular and functional characterization of two isoforms of chalcone synthase and their expression analysis in relation to flavonoid constituents in Grewia asiatica L. (2017), PLoS ONE, 12, e0179155 .
[Kaur 2020] Kaur, R.; Aslam, L.; Kapoor, N.; Mahajan, R. Identification and comparative expression analysis of chalcone synthase, flavanone 3-hydroxylase and dihydroflavonol 4-reductase genes in wild pomegranate (Punica granatum L.) organs (2020), Rev. Bras. Bot., 43, 883-896 .
[Waki 2024] Waki, T.; Imaizumi, R.; Uno, K.; Doi, Y.; Tsunashima, M.; Yamada, S.; Mameda, R.; Nakata, S.; Yanai, T.; Takeshita, K.; Sakai, N.; Kataoka, K.; Yamamoto, M.; Takahashi, S.; Nakayama, T.; Yamashita, S. Structural insights into catalytic promiscuity of chalcone synthase from Glycine max (L.) Merr. Coenzyme A-induced alteration of product specificity (2024), Biochem. Biophys. Res. Commun., 718, 150080.
[Park 2020] Park, H.L.; Yoo, Y.; Bhoo, S.H.; Lee, T.H.; Lee, S.W.; Cho, M.H. Two chalcone synthase isozymes participate redundantly in UV-induced sakuranetin synthesis in rice (2020), Int. J. Mol. Sci., 21, 3777.